A biosynthetic gene cluster
Organism: Streptomyces sp. CB09001 (NCBI taxon 2083284)
Biosynthetic class: PKS
Locus: CP026730.1, positions 2411480-2429829
Annotation: completeness unknown, quality questionable.

Genes, in cluster order
C4J65_11095 (AXL88811.1; 311 aa, - strand): alpha/beta hydrolase. predicted role: biosynthetic, additional; domains PF00561, Abhydrolase_6
C4J65_11100 (AXL88812.1; 318 aa, - strand): cyclase. predicted role: biosynthetic, additional; domain order Polyketide_cyc2 - Polyketide_cyc2
C4J65_11105 (AXL88813.1; 262 aa, - strand): ketoacyl reductase. predicted role: biosynthetic, additional; domain order PKS_KR
C4J65_11110 (AXL88814.1; 88 aa, - strand): actinorhodin polyketide synthase. predicted role: biosynthetic, additional; domain order ACP
C4J65_11115 (AXL88815.1; 397 aa, - strand): ketosynthase chain-length factor. predicted role: biosynthetic; domain order PKS_KS(Iterative-KS)
C4J65_11120 (AXL88816.1; 418 aa, - strand): beta-ACP synthase. predicted role: biosynthetic; domain order PKS_KS(Iterative-KS)
C4J65_11125 (AXL88817.1; 154 aa, - strand): hypothetical protein
C4J65_11130 (AXL88818.1; 234 aa, - strand): TetR/AcrR family transcriptional regulator
C4J65_11135 (AXL88819.1; 308 aa, - strand): MBL fold metallo-hydrolase. predicted role: biosynthetic, additional
C4J65_11140 (AXL88820.1; 107 aa, - strand): antibiotic biosynthesis monooxygenase
C4J65_11145 (AXL88821.1; 273 aa, + strand): hypothetical protein. predicted role: regulatory
C4J65_11150 (AXL88822.1; 462 aa, - strand): MFS transporter. predicted role: transport
C4J65_11155 (AXL88823.1; 312 aa, + strand): hypothetical protein. predicted role: regulatory
C4J65_11160 (AXL88824.1; 298 aa, - strand): MBL fold metallo-hydrolase. predicted role: biosynthetic, additional
C4J65_11165 (AXL88825.1; 554 aa, - strand): hypothetical protein. predicted role: biosynthetic, additional; domain order AMP-binding
C4J65_11170 (AXL88826.1; 176 aa, + strand): hydroxylacyl-CoA dehydrogenase
C4J65_11175 (AXL88827.1; 156 aa, + strand): hypothetical protein
C4J65_11180 (AXL88828.1; 195 aa, - strand): TetR family transcriptional regulator
C4J65_11185 (AXL93232.1; 284 aa, + strand): NAD(P)-dependent oxidoreductase. predicted role: other
C4J65_11190 (AXL88829.1; 188 aa, + strand): deaminase

References: PMID 30013965

This cluster makes huanglongmycin A, huanglongmycin B, huanglongmycin C (MIBiG BGC0001895).

Compounds
huanglongmycin A: bioactivity: antibacterial, cytotoxic
huanglongmycin B: bioactivity: antibacterial, cytotoxic
huanglongmycin C: bioactivity: antibacterial, cytotoxic